Raloxifene Hydrochloride
Gallus gallus, Comparative Toxicogenomics Database, MeSH D020849

Interactions in context:
- Raloxifene Hydrochloride inhibits the reaction [Estradiol results in increased expression of APOV1 mRNA] (PMID 26452509)
- Raloxifene Hydrochloride inhibits the reaction [Estradiol results in increased expression of APOV1 protein] (PMID 26452509)
- Raloxifene Hydrochloride inhibits the reaction [Estradiol results in increased expression of VTG2 mRNA] (PMID 26452509)
- Raloxifene Hydrochloride inhibits the reaction [Estradiol results in increased expression of VTG2 protein] (PMID 26452509)
